Relations of Homo sapiens thiamine(1+) diphosphate(3-) in HumanCyc, through Pathway Commons
The pairs below are inferred automatically from reactions and complexes. Any citations are for those, not for the pair itself.

thiamine(1+) diphosphate(3-) is produced from thiamine(1+) triphosphate(4-).
thiamine(1+) diphosphate(3-) is used to produce 2-(1-hydroxyethyl)thiamine diphosphate(2-).
thiamine(1+) diphosphate(3-) reacts with pyruvate.